Possible Homo sapiens genes, matched automatically to the figure's text: SLC7A11, ASCL4, KEAP1, TF, DPP4, NCOA4, ATG5, ATG7

Caption: Partial metabolic and cellular signaling pathways in ferroptosis: Reactive oxygen species (ROS) production and lipid peroxidation are important biochemical features of ferroptosis. It is characterized by the accumulation of intracellular iron ions, which complement each other. Further, cells have various antioxidant systems, which together with lipid peroxidation constitute a dynamic balance and control the occurrence of ferroptosis
Paper: Mechanism of Ferroptosis and Its Role in Disease Development. Zhangruijian Ye, et al. Int J Biol Sci. 2025;21(12). PMC12435488, F1
Pathway figure: Partial metabolic and cellular signaling pathways in ferroptosis: Reactive oxygen species (ROS) production and lipid peroxidation are important biochemical features of ferroptosis
